ECHDC1: innate immunity interactions
Curated in InnateDB. Organism: Homo sapiens.

APP interacts with ECHDC1 (physical association). protein array, PMID 21832049